# ynaE

Organism: Escherichia coli K-12 MG1655
Source: RegulonDB 14.5
Location: 1433991-1434224, reverse strand
Promoter sequences: the transcription start is the capital letter

Genes in order:
1. ynaE (b1375): Rac prophage; uncharacterized protein YnaE

Transcription units:
- ynaE; repressed by GlaR. Weak evidence.
